DTTP biosynthesis in Mycoplasma mobile (strain ATCC 43663 / 163K / NCTC 11711) (Mesomycoplasma mobile)

Class: Pyrimidine metabolism

Member: Thymidylate synthase, gene thyA (MMOB0340), UniProt Q6KIQ6, EC 2.1.1.45
  dUMP + (6R)-5,10-methylene-5,6,7,8-tetrahydrofolate = 7,8-dihydrofolate + dTMP [RHEA:12104]
  Location: Cytoplasm
  Evidence for the pathway: by sequence model
